Caveolin-1 regulates the ASMase/ceramide-mediated radiation response of endothelial cells in the context of tumor–stroma interactions
Caveolin-1 regulates the ASMase/ceramide-mediated radiation response of endothelial cells in the context of tumor–stroma interactions. Julia Ketteler, et al. Cell Death Dis. 2020 Apr;11(4):228. PMC7145831, F8

Under normal (steady-state) conditions, ASMase is located in lysosomes (CAV1-proficient EC, upper panel, left). Upon stress induction by ionizing radiation (IR), ASMase is translocated to the plasma membrane, presumably facilitated by CAV1-abundant regions (lower panel, left). Thereby, IR leads to a rapidly increased ASMase activity, followed by ceramide generation (specifically of C16 and C24), which goes along with formation of large lipid platforms, and altered signal transduction directly affecting the p38/HSP27/MK2/AKT axis. The IR-induced remodeling of plasma membrane prior signaling implicates that CAV1 and ASMase-dependent ceramide generation are essential for stress-responsive cell-fate decisions like survival and/or cell death. CAV1 downregulation or absence in EC caused a constitutively upregulated ASMase activity that facilitates the increased generation of ceramide and specifically of the ceramide species C16 and C24 (upper panel, right). The resulting increase in (stable) large lipid platform formation permanently alters then the ceramide-dependent signaling of the p38/HSP27/MK2/AKT axis pathway finally priming EC apoptosis. Upon IR-induced stress, increased ceramide levels further increased membrane remodeling resulting in an amplified LLP/signalosome signaling finally leading to increased HSP27 activation, AKT deactivation, and then EC apoptosis (lower panel, right). Elevated ASMase/ceramide signaling in CAV1(−) EC might impact on adjacent tumor cell’s survival and growth in a negative manner.
